EC 3.1.1.29: peptidyl-tRNA hydrolase (part 1 of 2)

Other names: aminoacyl-transfer ribonucleate hydrolase; aminoacyl-tRNA hydrolase; N-substituted aminoacyl transfer RNA hydrolase
Class: Hydrolases (EC 3.-.-.-) > Acting on ester bonds (EC 3.1.-.-) > Carboxylic ester hydrolases (EC 3.1.1.-)
Reaction catalysed:
- an N-acyl-L-alpha-aminoacyl-tRNA + H2O = an N-acyl-L-amino acid + a tRNA + H(+)
Rhea reactions: an N-acyl-L-alpha-aminoacyl-tRNA + H2O = an N-acyl-L-amino acid + a tRNA + H(+) (RHEA:54448)
Comments:
- The enzyme acts on premature protein synthesis products that dissociate from stalled ribosomes, cleaving the peptidyl chains and restoring functionality to the tRNA.
- In most organisms mutants with limited Pth activity accumulate peptidyl-tRNAs, reducing the availability of uncharged tRNAs below the limit that is necessary for protein synthesis and impairing cell growth.
- Two distinct classes of the enzyme, Pth and Pth2, have been identified.
- While most enzymes can recognize and cleave N-acylated aminoacyl-tRNAs, they are not able to act on N-formyl-methionyl-tRNA.

Swiss-Prot proteins (781 in 767 organisms):
- Acholeplasma laidlawii (strain PG-8A): pth (A9NE82)
- Acidiphilium cryptum (strain JF-5): pth (A5FZ48)
- Acidithiobacillus ferrooxidans (strain ATCC 23270 / DSM 14882 / CIP 104768 / NCIMB 8455) (Ferrobacillus ferrooxidans (strain ATCC 23270)): pth (B7J502)
- Acidithiobacillus ferrooxidans (strain ATCC 53993 / BNL-5-31) (Leptospirillum ferrooxidans (ATCC 53993)): pth (B5EKJ0)
- Acidobacterium capsulatum (strain ATCC 51196 / DSM 11244 / BCRC 80197 / JCM 7670 / NBRC 15755 / NCIMB 13165 / 161): pth (C1F905)
- Acidovorax ebreus (strain TPSY) (Diaphorobacter sp. (strain TPSY)): pth (B9ME46)
- Acidovorax sp. (strain JS42): pth (A1W4G0)
- Acinetobacter baumannii (strain AB0057): pth (B7I7B5)
- Acinetobacter baumannii (strain AB307-0294): pth (B7GYR0)
- Acinetobacter baumannii (strain ACICU): pth (B2HUM2)
- Acinetobacter baumannii (strain AYE): pth (B0V8G0)
- Acinetobacter baumannii (strain SDF): pth (B0VTX2)
- Acinetobacter baylyi (strain ATCC 33305 / BD413 / ADP1): pth (Q6F8I7)
- Actinobacillus pleuropneumoniae serotype 3 (strain JL03): pth (B0BRJ2)
- Actinobacillus pleuropneumoniae serotype 5b (strain L20): pth (A3MYA5)
- Actinobacillus pleuropneumoniae serotype 7 (strain AP76): pth (B3GZM3)
- Actinobacillus succinogenes (strain ATCC 55618 / DSM 22257 / CCUG 43843 / 130Z): pth (A6VP74)
- Aeromonas hydrophila subsp. hydrophila (strain ATCC 7966 / DSM 30187 / BCRC 13018 / CCUG 14551 / JCM 1027 / KCTC 2358 / NCIMB 9240 / NCTC 8049): pth (A0KN04)
- Aeropyrum pernix (strain ATCC 700893 / DSM 11879 / JCM 9820 / NBRC 100138 / K1): pth (Q9YBD6)
- Afipia carboxidovorans (strain ATCC 49405 / DSM 1227 / KCTC 32145 / OM5) (Oligotropha carboxidovorans): pth (B6JIP3)
- Agathobacter rectalis (strain ATCC 33656 / DSM 3377 / JCM 17463 / KCTC 5835 / VPI 0990) (Eubacterium rectale): pth (C4ZBV8)
- Agrobacterium fabrum (strain C58 / ATCC 33970) (Agrobacterium tumefaciens (strain C58)): pth (Q8UD97)
- Ailuropoda melanoleuca (Giant panda): MRPL58 (D2HD32)
- Akkermansia muciniphila (strain ATCC BAA-835 / DSM 22959 / JCM 33894 / BCRC 81048 / CCUG 64013 / CIP 107961 / Muc): pth (B2UPQ2)
- Albidiferax ferrireducens (strain ATCC BAA-621 / DSM 15236 / T118) (Rhodoferax ferrireducens): pth (Q21XW1)
- Alcanivorax borkumensis (strain ATCC 700651 / DSM 11573 / NCIMB 13689 / SK2): pth (Q0VS84)
- Aliarcobacter butzleri (strain RM4018) (Arcobacter butzleri): pth (A8ESI0)
- Aliivibrio fischeri (strain MJ11) (Vibrio fischeri): pth (B5FBW5)
- Aliivibrio salmonicida (strain LFI1238) (Vibrio salmonicida (strain LFI1238)): pth (B6EHH0)
- Alkalilimnicola ehrlichii (strain ATCC BAA-1101 / DSM 17681 / MLHE-1): pth (Q0ABZ7)
- Alkaliphilus metalliredigens (strain QYMF): pth (A6TJM7)
- Alkaliphilus oremlandii (strain OhILAs) (Clostridium oremlandii (strain OhILAs)): pth (A8MK43)
- Alteromonas mediterranea (strain DSM 17117 / CIP 110805 / LMG 28347 / Deep ecotype): pth (B4RT72)
- Amoebophilus asiaticus (strain 5a2): pth (B3ESC6)
- Anaeromyxobacter dehalogenans (strain 2CP-C): pth (Q2IM62)
- Anaeromyxobacter dehalogenans (strain ATCC BAA-258 / DSM 21875 / 2CP-1): pth (B8J804)
- Anaeromyxobacter sp. (strain Fw109-5): pth (A7H6J5)
- Anaeromyxobacter sp. (strain K): pth (B4ULC2)
- Anaplasma marginale (strain Florida): pth (B9KHC6)
- Anaplasma marginale (strain St. Maries): pth (Q5P9A6)
- Anaplasma phagocytophilum (strain HZ): pth (Q2GII6)
- Aquifex aeolicus (strain VF5): pth (O66677)
- Arabidopsis thaliana (Mouse-ear cress): At1g18440 (Q8GW64), At5g19830 (Q6NLS8)
- Archaeoglobus fulgidus (strain ATCC 49558 / DSM 4304 / JCM 9628 / NBRC 100126 / VC-16): pth (O28185)
- Aromatoleum aromaticum (strain DSM 19018 / LMG 30748 / EbN1) (Azoarcus sp. (strain EbN1)): pth (Q5P722)
- Arthrobacter sp. (strain FB24): pth (A0JU94)
- Aster yellows witches'-broom phytoplasma (strain AYWB): pth (Q2NIQ9)
- Azoarcus olearius: pth (A1K3G5)
- Azobacteroides pseudotrichonymphae genomovar. CFP2: pth (B6YQC2)
- Azorhizobium caulinodans (strain ATCC 43989 / DSM 5975 / JCM 20966 / LMG 6465 / NBRC 14845 / NCIMB 13405 / ORS 571): pth (A8HS70)
- Azotobacter vinelandii (strain DJ / ATCC BAA-1303): pth (C1DEV7)
- Bacillus anthracis: pth (Q81VY9)
- Bacillus cereus (strain ATCC 10987 / NRS 248): pth (Q73FF7)
- Bacillus cereus (strain ATCC 14579 / DSM 31 / CCUG 7414 / JCM 2152 / NBRC 15305 / NCIMB 9373 / NCTC 2599 / NRRL B-3711): pth (Q81J96)
- Bacillus cereus (strain Q1): pth (B9IZD4)
- Bacillus cereus (strain ZK / E33L): pth (Q63HI2)
- Bacillus cytotoxicus (strain DSM 22905 / CIP 110041 / 391-98 / NVH 391-98): pth (A7GJW3)
- Bacillus licheniformis (strain ATCC 14580 / DSM 13 / JCM 2505 / CCUG 7422 / NBRC 12200 / NCIMB 9375 / NCTC 10341 / NRRL NRS-1264 / Gibson 46): pth (Q65PG8)
- Bacillus pumilus (strain SAFR-032): pth (A8F920)
- Bacillus subtilis (strain 168): pth (P37470)
- Bacillus thuringiensis subsp. konkukian (strain 97-27): pth (Q6HPW6)
- Bacillus velezensis (strain DSM 23117 / BGSC 10A6 / LMG 26770 / FZB42) (Bacillus amyloliquefaciens subsp. plantarum): pth (A7Z0H6)
- Bacteroides fragilis (strain ATCC 25285 / DSM 2151 / CCUG 4856 / JCM 11019 / LMG 10263 / NCTC 9343 / Onslow / VPI 2553 / EN-2): pth (Q5LG56)
- Bacteroides fragilis (strain YCH46): pth (Q64X30)
- Bacteroides thetaiotaomicron (strain ATCC 29148 / DSM 2079 / JCM 5827 / CCUG 10774 / NCTC 10582 / VPI-5482 / E50): pth (Q89YZ2)
- Bartonella bacilliformis (strain ATCC 35685 / KC583 / Herrer 020/F12,63): pth (A1UTH5)
- Bartonella henselae (strain ATCC 49882 / DSM 28221 / CCUG 30454 / Houston 1) (Rochalimaea henselae): pth (Q6G2L1)
- Bartonella quintana (strain Toulouse) (Rochalimaea quintana): pth (Q6G0F9)
- Bartonella tribocorum (strain DSM 28219 / CCUG 45778 / CIP 105476 / IBS 506): pth (A9IR82)
- Baumannia cicadellinicola subsp. Homalodisca coagulata: pth (Q1LTH1)
- Bdellovibrio bacteriovorus (strain ATCC 15356 / DSM 50701 / NCIMB 9529 / HD100): pth (Q6MJR3)
- Beijerinckia indica subsp. indica (strain ATCC 9039 / DSM 1715 / NCIMB 8712): pth (B2IG63)
- Bifidobacterium adolescentis (strain ATCC 15703 / DSM 20083 / NCTC 11814 / E194a): pth (A1A141)
- Bifidobacterium animalis subsp. lactis (strain AD011): pth (B8DTI5)
- Bifidobacterium longum (strain DJO10A): pth (B3DSV5)
- Bifidobacterium longum (strain NCC 2705): pth (Q8G5I6)
- Bifidobacterium longum subsp. infantis (strain ATCC 15697 / DSM 20088 / JCM 1222 / NCTC 11817 / S12): pth (B7GTK5)
- Bordetella avium (strain 197N): pth (Q2KY99)
- Bordetella bronchiseptica (strain ATCC BAA-588 / NCTC 13252 / RB50) (Alcaligenes bronchisepticus): pth (Q7WNY2)
- Bordetella parapertussis (strain 12822 / ATCC BAA-587 / NCTC 13253): pth (Q7W179)
- Bordetella pertussis (strain Tohama I / ATCC BAA-589 / NCTC 13251): pth (Q7VUH3)
- Bordetella petrii (strain ATCC BAA-461 / DSM 12804 / CCUG 43448 / CIP 107267 / Se-1111R): pth (A9I6W1)
- Borrelia duttonii (strain Ly): pth (B5RMX9)
- Borrelia garinii subsp. bavariensis (strain ATCC BAA-2496 / DSM 23469 / PBi) (Borreliella bavariensis): pth (Q65ZY7)
- Borrelia hermsii (strain HS1 / DAH): pth (B2S1C9)
- Borrelia recurrentis (strain A1): pth (B5RQC4)
- Borrelia turicatae (strain 91E135): pth (A1R0L0)
- Borreliella afzelii (strain PKo) (Borrelia afzelii): pth (Q0SM65)
- Borreliella burgdorferi (strain ATCC 35210 / DSM 4680 / CIP 102532 / B31) (Borrelia burgdorferi): pth (P47714)
- Borreliella burgdorferi (strain ZS7) (Borrelia burgdorferi): pth (B7J0N3)
- Bos taurus (Bovine): MRPL58 (Q3T116), PTRH2 (Q3ZBL5), PTRHD1 (Q3SZ85)
- Bradyrhizobium diazoefficiens (strain JCM 10833 / BCRC 13528 / IAM 13628 / NBRC 14792 / USDA 110): pth (Q89DJ9)
- Bradyrhizobium sp. (strain BTAi1 / ATCC BAA-1182): pth (A5ECT2)
- Bradyrhizobium sp. (strain ORS 278): pth (A4Z0I5)
- Brevibacillus brevis (strain 47 / JCM 6285 / NBRC 100599): pth (C0ZHD7)
- Brucella abortus (strain 2308): pth (Q2YLX5)
- Brucella abortus biovar 1 (strain 9-941): pth (Q9AEQ5)
- Brucella canis (strain ATCC 23365 / NCTC 10854 / RM-666): pth (A9M6K1)
- Brucella melitensis biotype 1 (strain ATCC 23456 / CCUG 17765 / NCTC 10094 / 16M): pth (P65863)
- Brucella melitensis biotype 2 (strain ATCC 23457): pth (C0REH2)
- Brucella ovis (strain ATCC 25840 / 63/290 / NCTC 10512): pth (A5VRR6)
- Brucella suis (strain ATCC 23445 / NCTC 10510): pth (B0CHX5)
- Brucella suis biovar 1 (strain 1330): pth (P65864)
- Buchnera aphidicola subsp. Acyrthosiphon pisum (strain 5A): pth (B8D8Y9)
- Buchnera aphidicola subsp. Acyrthosiphon pisum (strain APS) (Acyrthosiphon pisum symbiotic bacterium): pth (P57287)
- Buchnera aphidicola subsp. Baizongia pistaciae (strain Bp): pth (P59490)
- Buchnera aphidicola subsp. Cinara cedri (strain Cc): pth (Q057V0)
- Buchnera aphidicola subsp. Schizaphis graminum (strain Sg): pth (Q8K9V3)
- Burkholderia ambifaria (strain ATCC BAA-244 / DSM 16087 / CCUG 44356 / LMG 19182 / AMMD) (Burkholderia cepacia (strain AMMD)): pth (Q0BBQ3)
- Burkholderia ambifaria (strain MC40-6): pth (B1YN54)
- Burkholderia cenocepacia (strain ATCC BAA-245 / DSM 16553 / LMG 16656 / NCTC 13227 / J2315 / CF5610) (Burkholderia cepacia (strain J2315)): pth (B4EAR1)
- Burkholderia cenocepacia (strain HI2424): pth (A0KAM7)
- Burkholderia lata (strain ATCC 17760 / DSM 23089 / LMG 22485 / NCIMB 9086 / R18194 / 383): pth (Q39CT8)
- Burkholderia mallei (strain ATCC 23344): pth (Q62FC1)
- Burkholderia mallei (strain NCTC 10229): pth (A2S6B4)
- Burkholderia mallei (strain NCTC 10247): pth (A3MQB3)
- Burkholderia mallei (strain SAVP1): pth (A1UZN8)
- Burkholderia multivorans (strain ATCC 17616 / 249): pth (A9AEY6)
- Burkholderia orbicola (strain AU 1054): pth (Q1BTG4)
- Burkholderia orbicola (strain MC0-3): pth (B1JYQ1)
- Burkholderia pseudomallei (strain 1106a): pth (A3NR95)
- Burkholderia pseudomallei (strain 1710b): pth (Q3JW88)
- Burkholderia pseudomallei (strain 668): pth (A3N5J9)
- Burkholderia pseudomallei (strain K96243): pth (Q63XM0)
- Burkholderia thailandensis (strain ATCC 700388 / DSM 13276 / CCUG 48851 / CIP 106301 / E264): pth (Q2T1B9)
- Caenorhabditis elegans: C24G6.8 (O76387)
- Caldanaerobacter subterraneus subsp. tengcongensis (strain DSM 15242 / JCM 11007 / NBRC 100824 / MB4) (Thermoanaerobacter tengcongensis): pth (Q8R757)
- Caldicellulosiruptor bescii (strain ATCC BAA-1888 / DSM 6725 / KCTC 15123 / Z-1320) (Anaerocellum thermophilum): pth (B9MPK0)
- Caldicellulosiruptor saccharolyticus (strain ATCC 43494 / DSM 8903 / Tp8T 6331): pth (A4XIS3)
- Caldivirga maquilingensis (strain ATCC 700844 / DSM 13496 / JCM 10307 / IC-167): pth (A8MBW8)
- Campylobacter concisus (strain 13826): pth (A7ZCE9)
- Campylobacter curvus (strain 525.92): pth (A7H088)
- Campylobacter fetus subsp. fetus (strain 82-40): pth (A0RMV6)
- Campylobacter hominis (strain ATCC BAA-381 / DSM 21671 / CCUG 45161 / LMG 19568 / NCTC 13146 / CH001A): pth (A7I2W3)
- Campylobacter jejuni (strain RM1221): pth (Q5HWF9)
- Campylobacter jejuni subsp. doylei (strain ATCC BAA-1458 / RM4099 / 269.97): pth (A7H563)
- Campylobacter jejuni subsp. jejuni serotype O:2 (strain ATCC 700819 / NCTC 11168): pth (Q9PII7)
- Campylobacter jejuni subsp. jejuni serotype O:23/36 (strain 81-176): pth (A1VY31)
- Campylobacter jejuni subsp. jejuni serotype O:6 (strain 81116 / NCTC 11828): pth (A8FKA1)
- Campylobacter lari (strain RM2100 / D67 / ATCC BAA-1060): pth (B9KDP1)
- Carboxydothermus hydrogenoformans (strain ATCC BAA-161 / DSM 6008 / Z-2901): pth (Q9F8Q3)
- Caulobacter vibrioides (strain ATCC 19089 / CIP 103742 / CB 15) (Caulobacter crescentus): pth (Q9AAV9)
- Caulobacter vibrioides (strain NA1000 / CB15N) (Caulobacter crescentus): pth (B8GZU8)
- Cereibacter sphaeroides (strain ATCC 17023 / DSM 158 / JCM 6121 / CCUG 31486 / LMG 2827 / NBRC 12203 / NCIMB 8253 / ATH 2.4.1.) (Rhodobacter sphaeroides): pth (Q3IZN0)
- Cereibacter sphaeroides (strain ATCC 17025 / ATH 2.4.3) (Rhodobacter sphaeroides): pth (A4WPE4)
- Cereibacter sphaeroides (strain ATCC 17029 / ATH 2.4.9) (Rhodobacter sphaeroides): pth (A3PML9)
- Cereibacter sphaeroides (strain KD131 / KCTC 12085) (Rhodobacter sphaeroides): pth (B9KMG1)
- Chelativorans sp. (strain BNC1): pth (Q11GC5)
- Chlamydia abortus (strain DSM 27085 / S26/3) (Chlamydophila abortus): pth (Q5L564)
- Chlamydia caviae (strain ATCC VR-813 / DSM 19441 / 03DC25 / GPIC) (Chlamydophila caviae): pth (Q821W6)
- Chlamydia felis (strain Fe/C-56) (Chlamydophila felis): pth (Q255S1)
- Chlamydia muridarum (strain MoPn / Nigg): pth (P49607)
- Chlamydia pneumoniae (Chlamydophila pneumoniae): pth (Q9Z6V6)
- Chlamydia trachomatis serovar A (strain ATCC VR-571B / DSM 19440 / HAR-13): pth (Q3KKP1)
- Chlamydia trachomatis serovar D (strain ATCC VR-885 / DSM 19411 / UW-3/Cx): pth (O84806)
- Chlamydia trachomatis serovar L2 (strain ATCC VR-902B / DSM 19102 / 434/Bu): pth (B0B927)
- Chlamydia trachomatis serovar L2b (strain UCH-1/proctitis): pth (B0BAQ6)
- Chlorobaculum parvum (strain DSM 263 / NCIMB 8327) (Chlorobium vibrioforme subsp. thiosulfatophilum): pth (B3QP08)
- Chlorobaculum tepidum (strain ATCC 49652 / DSM 12025 / NBRC 103806 / TLS) (Chlorobium tepidum): pth (Q8KD05)
- Chlorobium chlorochromatii (strain CaD3): pth (Q3ARM4)
- Chlorobium limicola (strain DSM 245 / NBRC 103803 / 6330): pth (B3ECG5)
- Chlorobium luteolum (strain DSM 273 / BCRC 81028 / 2530) (Pelodictyon luteolum): pth (Q3B3L6)
- Chlorobium phaeobacteroides (strain BS1): pth (B3EQK4)
- Chlorobium phaeobacteroides (strain DSM 266 / SMG 266 / 2430): pth (A1BGB1)
- Chlorobium phaeovibrioides (strain DSM 265 / 1930) (Prosthecochloris vibrioformis (strain DSM 265)): pth (A4SE63)
- Chloroflexus aggregans (strain MD-66 / DSM 9485): pth (B8G3X3)
- Chloroflexus aurantiacus (strain ATCC 29364 / DSM 637 / Y-400-fl): pth (B9LE93)
- Chloroflexus aurantiacus (strain ATCC 29366 / DSM 635 / J-10-fl): pth (A9WBS1)
- Chromobacterium violaceum (strain ATCC 12472 / DSM 30191 / JCM 1249 / CCUG 213 / NBRC 12614 / NCIMB 9131 / NCTC 9757 / MK): pth (Q7NQT1)
- Chromohalobacter israelensis (strain ATCC BAA-138 / DSM 3043 / CIP 106854 / NCIMB 13768 / 1H11) (Chromohalobacter salexigens): pth (Q1QXD3)
- Citrifermentans bemidjiense (strain ATCC BAA-1014 / DSM 16622 / JCM 12645 / Bem) (Geobacter bemidjiensis): pth (B5EHX1)
- Citrobacter koseri (strain ATCC BAA-895 / CDC 4225-83 / SGSC4696): pth (A8AFY6)
- Clostridioides difficile (strain 630) (Peptoclostridium difficile): pth (Q181A2)
- Clostridium acetobutylicum (strain ATCC 824 / DSM 792 / JCM 1419 / IAM 19013 / LMG 5710 / NBRC 13948 / NRRL B-527 / VKM B-1787 / 2291 / W): pth (Q97E97)
- Clostridium beijerinckii (strain ATCC 51743 / NCIMB 8052) (Clostridium acetobutylicum): pth (A6LPJ5)
- Clostridium botulinum (strain 657 / Type Ba4): pth (C3KW96)
- Clostridium botulinum (strain ATCC 19397 / Type A): pth (A7FPJ7)
- Clostridium botulinum (strain Alaska E43 / Type E3): pth (B2UXS9)
- Clostridium botulinum (strain Eklund 17B / Type B): pth (B2TI10)
- Clostridium botulinum (strain Hall / ATCC 3502 / NCTC 13319 / Type A): pth (A5I7R5)
- Clostridium botulinum (strain Kyoto / Type A2): pth (C1FNE6)
- Clostridium botulinum (strain Langeland / NCTC 10281 / Type F): pth (A7GJD4)
- Clostridium botulinum (strain Loch Maree / Type A3): pth (B1KTE2)
- Clostridium botulinum (strain Okra / Type B1): pth (B1IGZ7)
- Clostridium kluyveri (strain ATCC 8527 / DSM 555 / NBRC 12016 / NCIMB 10680 / K1): pth (A5N4J0)
- Clostridium kluyveri (strain NBRC 12016): pth (B9DY52)
- Clostridium novyi (strain NT): pth (A0PXL3)
- Clostridium perfringens (strain 13 / Type A): pth (Q8XHJ8)
- Clostridium perfringens (strain ATCC 13124 / DSM 756 / JCM 1290 / NCIMB 6125 / NCTC 8237 / Type A): pth (Q0TMG7)
- Clostridium perfringens (strain SM101 / Type A): pth (Q0SQ66)
- Clostridium tetani (strain Massachusetts / E88): pth (Q899I4)
- Colwellia psychrerythraea (strain 34H / ATCC BAA-681) (Vibrio psychroerythus): pth (Q47Y87)
- Coprothermobacter proteolyticus (strain ATCC 35245 / DSM 5265 / OCM 4 / BT): pth (B5Y8L1)
- Corynebacterium diphtheriae (strain ATCC 700971 / NCTC 13129 / Biotype gravis): pth (Q6NI78)
- Corynebacterium efficiens (strain DSM 44549 / YS-314 / AJ 12310 / JCM 11189 / NBRC 100395): pth (Q8FQV6)
- Corynebacterium glutamicum (strain ATCC 13032 / DSM 20300 / JCM 1318 / BCRC 11384 / CCUG 27702 / LMG 3730 / NBRC 12168 / NCIMB 10025 / NRRL B-2784 / 534): pth1 (Q8NRV3), pth1 (Q8NRV6)
- Corynebacterium jeikeium (strain K411): pth1 (Q4JU39), pth2 (Q4JU38)
- Coxiella burnetii (strain CbuG_Q212) (Coxiella burnetii (strain Q212)): pth (B6J330)
- Coxiella burnetii (strain CbuK_Q154) (Coxiella burnetii (strain Q154)): pth (B6J9D9)
- Coxiella burnetii (strain Dugway 5J108-111): pth (A9KF13)
- Coxiella burnetii (strain RSA 331 / Henzerling II): pth (A9NAT7)
- Coxiella burnetii (strain RSA 493 / Nine Mile phase I): pth (Q83AP0)
- Cronobacter sakazakii (strain ATCC BAA-894) (Enterobacter sakazakii): pth (A7MNK0)
- Cupriavidus metallidurans (strain ATCC 43123 / DSM 2839 / NBRC 102507 / CH34) (Ralstonia metallidurans): pth (Q1LRQ3)
- Cupriavidus necator (strain ATCC 17699 / DSM 428 / KCTC 22496 / NCIMB 10442 / H16 / Stanier 337) (Ralstonia eutropha): pth (Q0KEQ0)
- Cupriavidus pinatubonensis (strain JMP 134 / LMG 1197) (Cupriavidus necator (strain JMP 134)): pth (Q476G1)
- Cupriavidus taiwanensis (strain DSM 17343 / BCRC 17206 / CCUG 44338 / CIP 107171 / LMG 19424 / R1) (Ralstonia taiwanensis (strain LMG 19424)): pth (B2AGT6)
- Cutibacterium acnes (strain DSM 16379 / KPA171202) (Propionibacterium acnes): pth (Q6AAC7)
- Cytophaga hutchinsonii (strain ATCC 33406 / DSM 1761 / CIP 103989 / NBRC 15051 / NCIMB 9469 / D465): pth (Q11RT7)
- Dechloromonas aromatica (strain RCB): pth (Q479M0)
- Dehalococcoides mccartyi (strain ATCC BAA-2100 / JCM 16839 / KCTC 5957 / BAV1): pth (A5FRL3)
- Dehalococcoides mccartyi (strain ATCC BAA-2266 / KCTC 15142 / 195) (Dehalococcoides ethenogenes (strain 195)): pth (Q3Z8W2)
- Dehalococcoides mccartyi (strain CBDB1): pth (Q3ZX09)
- Deinococcus deserti (strain DSM 17065 / CIP 109153 / LMG 22923 / VCD115): pth (C1CXT2)
- Deinococcus geothermalis (strain DSM 11300 / CIP 105573 / AG-3a): pth (Q1IWN4)
- Deinococcus radiodurans (strain ATCC 13939 / DSM 20539 / JCM 16871 / CCUG 27074 / LMG 4051 / NBRC 15346 / NCIMB 9279 / VKM B-1422 / R1): pth (Q9RRW3)
- Delftia acidovorans (strain DSM 14801 / SPH-1): pth (A9BP19)
- Desulfitobacterium hafniense (strain DSM 10664 / DCB-2): pth (B8FZA5)
- Desulfitobacterium hafniense (strain Y51): pth (Q251S4)
- Desulforamulus reducens (strain ATCC BAA-1160 / DSM 100696 / MI-1) (Desulfotomaculum reducens): pth (A4J0Q6)
- Desulforudis audaxviator (strain MP104C): pth (B1I197)
- Desulfotalea psychrophila (strain LSv54 / DSM 12343): pth (Q6AJL9)
- Desulfovibrio desulfuricans (strain ATCC 27774 / DSM 6949 / MB): pth (B8J0S9)
- Dichelobacter nodosus (strain VCS1703A): pth (A5EWU9)
- Dictyostelium discoideum (Social amoeba): pth2 (Q54ZD0)
- Dinoroseobacter shibae (strain DSM 16493 / NCIMB 14021 / DFL 12): pth (A8LRY5)
- Drosophila melanogaster (Fruit fly): CG1307 (O97067)
- Ectopseudomonas mendocina (strain ymp) (Pseudomonas mendocina): pth (A4XR54)
- Edwardsiella ictaluri (strain 93-146): pth (C5B806)
- Ehrlichia canis (strain Jake): pth (Q3YT13)
- Ehrlichia chaffeensis (strain ATCC CRL-10679 / Arkansas): pth (Q2GHW4)
- Ehrlichia ruminantium (strain Gardel): pth (Q5FFA3)
- Ehrlichia ruminantium (strain Welgevonden): pth (Q5HC85)
- Ehrlichia sennetsu (strain ATCC VR-367 / Miyayama) (Neorickettsia sennetsu): pth (Q2GE99)
- Elusimicrobium minutum (strain Pei191): pth (B2KE94)
- Enterobacter sp. (strain 638): pth (A4WBD3)
- Enterococcus faecalis (strain ATCC 700802 / V583): pth (Q839C0)
- Erwinia tasmaniensis (strain DSM 17950 / CFBP 7177 / CIP 109463 / NCPPB 4357 / Et1/99): pth (B2VEI9)
- Erythrobacter litoralis (strain HTCC2594): pth (Q2NAN2)
- Escherichia coli (strain 55989 / EAEC): pth (B7LGW4)
- Escherichia coli (strain ATCC 8739 / DSM 1576 / NBRC 3972 / NCIMB 8545 / WDCM 00012 / Crooks): pth (B1IU89)
- Escherichia coli (strain K12 / DH10B): pth (B1XAP5)
- Escherichia coli (strain K12 / MC4100 / BW2952): pth (C4ZTP5)
- Escherichia coli (strain K12): arfB (P40711), pth (P0A7D1)
- Escherichia coli (strain SE11): pth (B6I9R9)
- Escherichia coli (strain SMS-3-5 / SECEC): pth (B1LH96)
- Escherichia coli (strain UTI89 / UPEC): pth (Q1RCN4)
- Escherichia coli O127:H6 (strain E2348/69 / EPEC): pth (B7UQ92)
- Escherichia coli O139:H28 (strain E24377A / ETEC): pth (A7ZKX7)
- Escherichia coli O157:H7: pth (P0A7D3)
- Escherichia coli O157:H7 (strain EC4115 / EHEC): pth (B5YXM2)
- Escherichia coli O17:K52:H18 (strain UMN026 / ExPEC): pth (B7N415)
- Escherichia coli O45:K1 (strain S88 / ExPEC): pth (B7MKA6)
- Escherichia coli O6:H1 (strain CFT073 / ATCC 700928 / UPEC): pth (P0A7D2)
- Escherichia coli O6:K15:H31 (strain 536 / UPEC): pth (Q0TIG6)
- Escherichia coli O7:K1 (strain IAI39 / ExPEC): pth (B7NUX0)
- Escherichia coli O8 (strain IAI1): pth (B7LXB9)
- Escherichia coli O81 (strain ED1a): pth (B7MTY8)
- Escherichia coli O9:H4 (strain HS): pth (A7ZZE0)
- Escherichia fergusonii (strain ATCC 35469 / DSM 13698 / CCUG 18766 / IAM 14443 / JCM 21226 / LMG 7866 / NBRC 102419 / NCTC 12128 / CDC 0568-73): pth (B7LSI6)
- Exiguobacterium artemiae (strain DSM 17290 / CCUG 55495 / CIP 109462 / JCM 13490 / 255-15) (Exiguobacterium sibiricum): pth (B1YGP7)
- Exiguobacterium sp. (strain ATCC BAA-1283 / AT1b): pth (C4KZU9)
- Fervidobacterium nodosum (strain ATCC 35602 / DSM 5306 / Rt17-B1): pth (A7HKM4)
- Finegoldia magna (strain ATCC 29328 / DSM 20472 / WAL 2508) (Peptostreptococcus magnus): pth (B0S0D9)
- Fowlpox virus (strain NVSL) (FPV): FPV029 (Q9J5H2)
- Francisella philomiragia subsp. philomiragia (strain ATCC 25017 / CCUG 19701 / FSC 153 / O#319-036): pth (B0TZF5)
- Francisella tularensis subsp. holarctica (strain FTNF002-00 / FTA): pth (A7NBY0)
- Francisella tularensis subsp. holarctica (strain LVS): pth (Q2A3N5)
- Francisella tularensis subsp. holarctica (strain OSU18): pth (Q0BM46)
- Francisella tularensis subsp. mediasiatica (strain FSC147): pth (B2SH51)
- Francisella tularensis subsp. novicida (strain ATCC 15482 / CCUG 33449 / U112): pth (A0Q6M6)
- Francisella tularensis subsp. tularensis (strain FSC 198): pth (Q14IE8)
- Francisella tularensis subsp. tularensis (strain SCHU S4 / Schu 4): pth (Q5NGZ6)
- Francisella tularensis subsp. tularensis (strain WY96-3418): pth (A4IY63)
- Frankia alni (strain DSM 45986 / CECT 9034 / ACN14a): pth (Q0RCD6)
- Frankia casuarinae (strain DSM 45818 / CECT 9043 / HFP020203 / CcI3): pth (Q2J5Z1)
- Fusobacterium nucleatum subsp. nucleatum (strain ATCC 25586 / DSM 15643 / BCRC 10681 / CIP 101130 / JCM 8532 / KCTC 2640 / LMG 13131 / VPI 4355): pth (Q8RIJ5)
- Gemmatimonas aurantiaca (strain DSM 14586 / JCM 11422 / NBRC 100505 / T-27): pth (C1A7P9)
- Geobacillus kaustophilus (strain HTA426): pth (Q5L3U7)
- Geobacillus sp. (strain WCH70): pth (C5D374)
- Geobacillus thermodenitrificans (strain NG80-2): pth (A4IJC9)
- Geobacter metallireducens (strain ATCC 53774 / DSM 7210 / GS-15): pth (Q39RR0)
- Geobacter sp. (strain M21): pth (C6E501)
- Geobacter sulfurreducens (strain ATCC 51573 / DSM 12127 / PCA): pth (Q74FE6)
- Geotalea daltonii (strain DSM 22248 / JCM 15807 / FRC-32) (Geobacter daltonii): pth (B9M5U5)
- Geotalea uraniireducens (strain Rf4) (Geobacter uraniireducens): pth (A5G7R5)
- Gillisella ampelina (strain ATCC BAA-846 / DSM 112012 / S4) (Agrobacterium vitis): pth (B9JZ39)
- Glaesserella parasuis serovar 5 (strain SH0165) (Haemophilus parasuis): pth (B8F503)
- Gloeobacter violaceus (strain ATCC 29082 / PCC 7421): pth (Q7NN75)
- Gluconobacter oxydans (strain 621H) (Gluconobacter suboxydans): pth (Q5FRT7)
- Granulibacter bethesdensis (strain ATCC BAA-1260 / CGDNIH1): pth (Q0BPN7)
- Haemophilus ducreyi (strain 35000HP / ATCC 700724): pth (Q7VMI1)
- Haemophilus influenzae (strain 86-028NP): pth (Q4QNE8)
- Haemophilus influenzae (strain ATCC 51907 / DSM 11121 / KW20 / Rd): pth (P44682)
- Haemophilus influenzae (strain PittGG): pth (A5UGR0)
- Hahella chejuensis (strain KCTC 2396): pth (Q2SLA3)
- Halalkalibacterium halodurans (strain ATCC BAA-125 / DSM 18197 / FERM 7344 / JCM 9153 / C-125) (Bacillus halodurans): pth (Q9KGJ3)
- Haloarcula marismortui (strain ATCC 43049 / DSM 3752 / JCM 8966 / VKM B-1809) (Halobacterium marismortui): pth (Q5V1D3)
- Halobacterium salinarum (strain ATCC 29341 / DSM 671 / R1): pth (B0R2Y5)
- Halobacterium salinarum (strain ATCC 700922 / JCM 11081 / NRC-1) (Halobacterium halobium): pth (P61414)
- Haloquadratum walsbyi (strain DSM 16790 / HBSQ001): pth (Q18KN8)
- Halorhodospira halophila (strain DSM 244 / SL1) (Ectothiorhodospira halophila (strain DSM 244 / SL1)): pth (A1WVQ1)
- Halorubrum lacusprofundi (strain ATCC 49239 / DSM 5036 / JCM 8891 / ACAM 34): pth (B9LTP1)
- Helicobacter acinonychis (strain Sheeba): pth (Q17V73)
- Helicobacter hepaticus (strain ATCC 51449 / 3B1): pth (Q7VG29)
- Helicobacter pylori (strain ATCC 700392 / 26695) (Campylobacter pylori): pth (P56077)
- Helicobacter pylori (strain DSM 105292 / G27): pth (B5Z9B6)
- Helicobacter pylori (strain HPAG1): pth (Q1CRD9)
- Helicobacter pylori (strain J99 / ATCC 700824) (Campylobacter pylori J99): pth (Q9ZJC3)
- Helicobacter pylori (strain P12): pth (B6JNZ5)
- Helicobacter pylori (strain Shi470): pth (B2UVP3)
- Herpetosiphon aurantiacus (strain ATCC 23779 / DSM 785 / 114-95): pth (A9B7I9)
- Histophilus somni (strain 129Pt) (Haemophilus somnus): pth (Q0I248)
- Histophilus somni (strain 2336) (Haemophilus somnus): pth (B0UVY6)
- Homo sapiens (Human): MRPL58 (Q14197), PTRH2 (Q9Y3E5), PTRH1 (Q86Y79), PTRHD1 (Q6GMV3)
- Hydrogenobaculum sp. (strain Y04AAS1): pth (B4U930)
- Hydrogenovibrio crunogenus (strain DSM 25203 / XCL-2) (Thiomicrospira crunogena): pth (Q31IN3)
- Hyphomonas neptunium (strain ATCC 15444): pth (Q0C2D0)
- Idiomarina loihiensis (strain ATCC BAA-735 / DSM 15497 / L2-TR): pth (Q5QV03)
- Jannaschia sp. (strain CCS1): pth (Q28LA3)
- Kineococcus radiotolerans (strain ATCC BAA-149 / DSM 14245 / SRS30216): pth (A6W6V3)
- Klebsiella pneumoniae subsp. pneumoniae (strain ATCC 700721 / MGH 78578): pth (A6TAP7)
- Klebsiella variicola (strain 342) (Klebsiella pneumoniae): pth (B5XW43)
- Koribacter versatilis (strain Ellin345): pth (Q1IHW2)
- Kosmotoga olearia (strain ATCC BAA-1733 / DSM 21960 / TBF 19.5.1): pth (C5CFR9)
- Lachnoclostridium phytofermentans (strain ATCC 700394 / DSM 18823 / ISDg) (Clostridium phytofermentans): pth (A9KR32)
- Lachnospira eligens (strain ATCC 27750 / DSM 3376 / VPI C15-48 / C15-B4) (Eubacterium eligens): pth (C4Z4L5)
- Lacticaseibacillus casei (strain BL23) (Lactobacillus casei): pth (B3WAP7)
- Lacticaseibacillus paracasei (strain ATCC 334 / BCRC 17002 / CCUG 31169 / CIP 107868 / KCTC 3260 / NRRL B-441) (Lactobacillus paracasei): pth (Q034V1)
- Lactiplantibacillus plantarum (strain ATCC BAA-793 / NCIMB 8826 / WCFS1) (Lactobacillus plantarum): pth (Q88Z39)
- Lactobacillus acidophilus (strain ATCC 700396 / NCK56 / N2 / NCFM): pth (Q5FMA9)
- Lactobacillus delbrueckii subsp. bulgaricus (strain ATCC 11842 / DSM 20081 / BCRC 10696 / JCM 1002 / NBRC 13953 / NCIMB 11778 / NCTC 12712 / WDCM 00102 / Lb 14): pth (Q1GBP4)
- Lactobacillus delbrueckii subsp. bulgaricus (strain ATCC BAA-365 / Lb-18): pth (Q04C43)
- Lactobacillus gasseri (strain ATCC 33323 / DSM 20243 / BCRC 14619 / CIP 102991 / JCM 1131 / KCTC 3163 / NCIMB 11718 / NCTC 13722 / AM63): pth (Q046E4)
- Lactobacillus helveticus (strain DPC 4571): pth (A8YXI6)
- Lactobacillus johnsonii (strain CNCM I-12250 / La1 / NCC 533): pth (Q74LA8)
- Lactococcus lactis subsp. cremoris (strain MG1363): pth (A2RH85)
- Lactococcus lactis subsp. cremoris (strain SK11): pth (Q033H5)
- Lactococcus lactis subsp. lactis (strain IL1403) (Streptococcus lactis): pth (Q9CJI1)
- Laribacter hongkongensis (strain HLHK9): pth (C1DBA8)
- Latilactobacillus sakei (Lactobacillus sakei): pth (O85235)
- Latilactobacillus sakei subsp. sakei (strain 23K) (Lactobacillus sakei subsp. sakei): pth (Q38V72)
- Lawsonia intracellularis (strain PHE/MN1-00): pth (Q1MQD5)
- Legionella pneumophila (strain Corby): pth (A5IAS3)
- Legionella pneumophila (strain Lens): pth (Q5WTE7)
- Legionella pneumophila (strain Paris): pth (Q5X1N7)
- Legionella pneumophila subsp. pneumophila (strain Philadelphia 1 / ATCC 33152 / DSM 7513): pth (Q5ZS66)
- Leifsonia xyli subsp. xyli (strain CTCB07): pth (Q6ADQ8)
- Leptospira borgpetersenii serovar Hardjo-bovis (strain JB197): pth (Q04TA4)
- Leptospira borgpetersenii serovar Hardjo-bovis (strain L550): pth (Q051M6)
- Leptospira interrogans serogroup Icterohaemorrhagiae serovar Lai (strain 56601): pth (Q8F3Q2)
- Leptospira interrogans serogroup Icterohaemorrhagiae serovar copenhageni (strain Fiocruz L1-130): pth (Q72RZ0)
- Leptothrix cholodnii (strain ATCC 51168 / LMG 8142 / SP-6) (Leptothrix discophora (strain SP-6)): pth (B1Y3Q1)
- Leuconostoc mesenteroides subsp. mesenteroides (strain ATCC 8293 / DSM 20343 / BCRC 11652 / CCM 1803 / JCM 6124 / NCDO 523 / NBRC 100496 / NCIMB 8023 / NCTC 12954 / NRRL B-1118 / 37Y): pth (Q03Z52)
- Levilactobacillus brevis (strain ATCC 367 / BCRC 12310 / CIP 105137 / JCM 1170 / LMG 11437 / NCIMB 947 / NCTC 947) (Lactobacillus brevis): pth (Q03SZ9)
- Ligilactobacillus salivarius (strain UCC118) (Lactobacillus salivarius): pth (Q1WSG3)
- Limosilactobacillus fermentum (strain NBRC 3956 / LMG 18251) (Lactobacillus fermentum): pth (B2GA68)
- Limosilactobacillus reuteri (strain DSM 20016) (Lactobacillus reuteri): pth (A5VI57)
- Limosilactobacillus reuteri subsp. reuteri (strain JCM 1112) (Lactobacillus reuteri): pth (B2G5N5)
- Listeria innocua serovar 6a (strain ATCC BAA-680 / CLIP 11262): pth (Q92F62)
- Listeria monocytogenes serotype 4a (strain HCC23): pth (B8DGL2)
- Listeria monocytogenes serotype 4b (strain CLIP80459): pth (C1KYE6)
- Listeria monocytogenes serotype 4b (strain F2365): pth (Q724K0)
- Listeria monocytogenes serovar 1/2a (strain ATCC BAA-679 / EGD-e): pth (Q8YAD1)
- Listeria welshimeri serovar 6b (strain ATCC 35897 / DSM 20650 / CCUG 15529 / CIP 8149 / NCTC 11857 / SLCC 5334 / V8): pth (A0AF11)
- Macrococcoides caseolyticum (strain JCSC5402) (Macrococcus caseolyticus): pth (B9E8U9)
- Malacoplasma penetrans (strain HF-2) (Mycoplasma penetrans): pth (Q8EWQ8)
- Mannheimia succiniciproducens (strain KCTC 0769BP / MBEL55E): pth (Q65V47)
- Maricaulis maris (strain MCS10) (Caulobacter maris): pth (Q0ARN8)
- Maridesulfovibrio salexigens (strain ATCC 14822 / DSM 2638 / NCIMB 8403 / VKM B-1763) (Desulfovibrio salexigens): pth (C6C0N2)
- Marinobacter nauticus (strain ATCC 700491 / DSM 11845 / VT8) (Marinobacter aquaeolei): pth (A1U374)
